wnt8a
Organism: Xenopus tropicalis

Receptors in cell-cell communication lists:
- fzd4: listed by ConnectomeDB2025; inferred from the human pair; PMID 28733458
- fzd5: listed by ConnectomeDB2025; inferred from the human pair; PMID 28733458
- fzd8: listed by ConnectomeDB2025; inferred from the human pair; PMID 28733458
- lrp6: listed by ConnectomeDB2025; inferred from the human pair; PMID 12900447, 33545636
- ptk7: listed by ConnectomeDB2025; PMID 21772251
- ror2: listed by ConnectomeDB2025; inferred from the human pair; PMID 30060804